# endo-(1->4)-fucoidanase
EC 3.2.1.212
Class: Hydrolases > Glycosylases > Glycosidases, i.e. enzymes that hydrolyse O- and S-glycosyl compounds
Systematic name: poly[(1->4)-alpha-L-fucoside-2/3-sulfate] glycanohydrolase
Also called: alpha-L-fucosidase (incorrect); poly(1,4-alpha-L-fucoside-2/3-sulfate) glycanohydrolase

[Reaction]
- endohydrolysis of (1->4)-alpha-L-fucoside linkages in fucan

[Comment]
- The enzyme specifically hydrolyses (1->4)-alpha-L-fucoside linkages in fucan. Fucans are found mainly in different species of seaweed and are sulfated polysaccharides with a backbone of (1->3)-linked or alternating (1->3)- and (1->4)-linked alpha-L-fucopyranosyl residues. In the literature, the sulfated polysaccharides are often called fucoidans. Fucoidans include polysaccharides with a relatively low proportion of fucose and some polysaccharides that have a backbone composed of other saccharides with fucose in the branching side chains. The sulfation of the alpha-L-fucopyranosyl residues may occur at positions 2 and 3. The enzyme degrades fucan to sulfated alpha-L-fucooligosaccharides but neither L-fucose nor small fucooligosaccharides are produced.

[History]
- EC 3.2.1.212 created 1972 as EC 3.2.1.44, part transferred 2020 to EC 3.2.1.212

[References]
- Thanassi NM and Nakada HI. Enzymic degradation of fucoidan by enzymes from the hepatopancreas of abalone, Halotus species. Arch Biochem Biophys 118:172-177 (1967)
- Berteau O and Mulloy B. Sulfated fucans, fresh perspectives: structures, functions, and biological properties of sulfated fucans and an overview of enzymes active toward this class of polysaccharide. Glycobiology 13:29R-40R (2003) PMID:12626402
- Descamps V et al. Isolation and culture of a marine bacterium degrading the sulfated fucans from marine brown algae. Mar Biotechnol (NY) 8:27-39 (2006) PMID:16222488
- Kim WJ et al. Isolation and characterization of marine bacterial strain degrading fucoidan from Korean Undaria pinnatifida Sporophylls. J Microbiol Biotechnol 18:616-23 (2008) PMID:18467852
- Silchenko AS et al. Hydrolysis of fucoidan by fucoidanase isolated from the marine bacterium, Formosa algae. Mar Drugs 11:2413-30 (2013) PMID:23852092
- Silchenko AS et al. Endo-1,4-fucoidanase from vietnamese marine mollusk Lambis sp. which producing sulphated fucooligosaccharides. J Mol Catal B 102:154-160 (2014)
- Silchenko AS et al. Expression and biochemical characterization and substrate specificity of the fucoidanase from Formosa algae. Glycobiology 27:254-263 (2017) PMID:28031251
